EC 3.4.21.79: granzyme B (BRENDA) (part 1 of 5)
Reaction: preferential cleavage: -Asp-/- >> -Asn-/- > -Met-/-, -Ser-/-
Class: Hydrolases > Acting on peptide bonds (peptidases) > Serine endopeptidases
Synonyms: CTLA1, CCPII, Cytotoxic cell proteinase-1, Granzyme G, Granzyme H, Proteinase, CCP1, HLp, C11, CCP1, CTSGL1, Human lymphocyte protein, Lymphocyte protease, SECT, T-cell serine protease 1-3E, GrB, rat grB[N66Q], natural killer cell protease 1, pro-apoptotic serine protease, cytotoxic T-lymphocyte-associated gene transcript-1, GzmB, GzmH, GzB, GrzmB, cytotoxic lymphocyte-associated protease, cytotoxic lymphocyte-specific protein, gB, cytotoxic serine protease granzyme B, granzyme B, proGrB, Gzm, Gzm B, Gra-b, Asp-ase, GzmB-like enzyme

Odake, S.; Kam, C.M.; Narasimhan, L.; Poe, M.; Blake, J.T.; Krahenbuhl, O.; Tschopp, J.; Powers, J.C. Human and murine cytotoxic T lymphocyte serine proteases: subsite mapping with peptide thioester substrates and inhibition of enzyme activity and cytolysis by isocoumarins (1991), Biochemistry, 30, 2217-2227.
Organisms: Homo sapiens, Mus musculus
Substrates and products: Nalpha-tert-Butyloxycarbonyl-Ala-Ala-Asn thiobenzyl ester + H2O -> ? [Mus musculus]; Nalpha-tert-Butyloxycarbonyl-Ala-Ala-Met thiobenzyl ester + H2O -> ? [Mus musculus, Homo sapiens]; Nalpha-tert-Butyloxycarbonyl-L-Ala-Ala-Ser thiobenzyl ester + H2O -> ? [Mus musculus]; Nalpha-tert-Butyloxycarbonyl-L-Ala-L-Ala-L-Asp thiobenzyl ester + H2O -> ? [Mus musculus, Homo sapiens]
Metals and ions: CaCl2 (50 mM, enhances Nalpha-tert-butyloxycarbonyl-L-Ala-L-Ala-L-Asp thiobenzyl esterase activity) [Mus musculus, Homo sapiens]
Inhibitors (-): Nalpha-tert-Butyloxycarbonyl-Ala-Ala-Asp-CH2Cl [Homo sapiens, Mus musculus]
KM: 0.5 mM for Nalpha-tert-butyloxycarbonyl-Ala-Ala-Asp thiobenzyl ester (mouse) [Mus musculus]; 0.55 mM for Nalpha-tert-Butyloxycarbonyl-Ala-Ala-Met thiobenzyl ester (mouse) [Mus musculus]
kcat: 24 s-1 for Nalpha-tert-Butyloxycarbonyl-Ala-Ala-Met thiobenzyl ester (mouse) [Mus musculus]; 116 s-1 for Nalpha-tert-butyloxycarbonyl-Ala-Ala-Asp thiobenzyl ester (mouse) [Mus musculus]
Source tissue: cytotoxic T-cell [Mus musculus, Homo sapiens]
pH optimum: 7-7.5 (Nalpha-tert-butyloxycarbonyl-L-Ala-L-Ala-L-Asp thiobenzyl ester) [Mus musculus, Homo sapiens]

Schmid, J.; Weissmann, C. Induction of mRNA for a serine protease and a beta-thromboglobulin-like protein in mitogen-stimulated human leukocytes (1987), J. Immunol., 139, 250-259.
Organisms: Homo sapiens
Source tissue: leukocyte mitogen-stimulated

Poe, M.; Blake, J.T.; Boulton, D.A.; Gammon, M.; Sigal, N.H.; Wu, J.K.; Zweerink, H.J. Human cytotoxic lymphocyte granzyme B. Its purification from granules and the characterization of substrate and inhibitor specificity (1991), J. Biol. Chem., 266, 98-103.
Organisms: Homo sapiens
Substrates and products: preference for substrates with Glu or Asp as the residue amino-terminal to the scissile bond, little or no activity with oligopeptide substrates for trypsin-like, chymotrypsin-like, and elastase-like proteases; Nalpha-tert-Butyloxycarbonyl-L-Ala-L-Ala-L-Asp thiobenzyl ester + H2O -> ?
Inhibitors (-): Bovine aprotinin; chymostatin; Human plasma alpha1-protease inhibitor; Human plasma alpha2-protease macroglobulin; Lima-bean trypsin inhibitor; phosphoramidon; Soybean trypsin inhibitor
kcat: 11 s-1 for Nalpha-tert-Butyloxycarbonyl-L-Ala-L-Ala-L-Asp thiobenzyl ester
Source tissue: cytotoxic T-cell (line Q31)
Subunits: x * 35000, human, SDS-PAGE, x * 45000, human, SDS-PAGE with reducing agents
Molecular weight: 35000 Da (x * 35000, human, SDS-PAGE, x * 45000, human, SDS-PAGE with reducing agents); 45000 Da (x * 35000, human, SDS-PAGE, x * 45000, human, SDS-PAGE with reducing agents)
pH optimum: 7-7.5 (Nalpha-tert-butyloxycarbonyl-L-Ala-L-Ala-L-Asp thiobenzyl ester)
pH range: 6-8.5 (pH 6: about 60% of activity maximum, pH 8.5: about 45% of activity maximum)

Peitsch, M.C.; Tschopp, J. Granzyme B (1994), Methods Enzymol., 244, 80-87.
Organisms: Homo sapiens, Mus musculus
Substrates and products: Glutamyl 2-naphthylamide + H2O -> ? [Mus musculus, Homo sapiens]; preference for substrates with Glu or Asp as the residue amino-terminal to the scissile bond, little or no activity with oligopeptide substrates for trypsin-like, chymotrypsin-like, and elastase-like proteases [Mus musculus, Homo sapiens]; Nalpha-tert-Butyloxycarbonyl-Ala-Ala-Met thiobenzyl ester + H2O -> ? [Mus musculus, Homo sapiens]; Nalpha-tert-Butyloxycarbonyl-L-Ala-L-Ala-L-Asp thiobenzyl ester + H2O -> ? [Mus musculus, Homo sapiens]
Metals and ions: CaCl2 (50 mM, enhances Nalpha-tert-butyloxycarbonyl-L-Ala-L-Ala-L-Asp thiobenzyl esterase activity) [Mus musculus, Homo sapiens]; NaCl (0.1-1.0 M, highest activity with Nalpha-tert-butyloxycarbonyl-Ala-Ala-Met thiobenzyl ester) [Mus musculus, Homo sapiens]
Inhibitors (-): antipain [Homo sapiens, Mus musculus]; benzamidine [Homo sapiens, Mus musculus]; Bovine aprotinin [Homo sapiens, Mus musculus]; chymostatin [Homo sapiens, Mus musculus]; Human plasma alpha1-protease inhibitor [Homo sapiens, Mus musculus]; Human plasma alpha2-protease macroglobulin [Homo sapiens, Mus musculus]; Lima-bean trypsin inhibitor [Homo sapiens, Mus musculus]; phosphoramidon [Homo sapiens, Mus musculus]; Soybean trypsin inhibitor [Homo sapiens, Mus musculus]
Source tissue: cytotoxic T-lymphocyte cell line (of activated CTL lines, grown in the presence of recombinant interleukin 2) [Mus musculus, Homo sapiens]
pH optimum: 7-7.5 (Nalpha-tert-butyloxycarbonyl-L-Ala-L-Ala-L-Asp thiobenzyl ester) [Mus musculus, Homo sapiens]
Storage: -20°C, pH 4.5, stable for more than 6 months [Mus musculus, Homo sapiens]

Trapani, J.A.; Browne, K.A.; Dawson, M.; Smyth, M.J. Immunopurification of functional Asp-ase (natural killer cell granzyme B) using a monoclonal antibody (1993), Biochem. Biophys. Res. Commun., 195, 910-920.
Organisms: Homo sapiens
Source tissue: natural killer cell (lysate)
Purification: with B-specific monoclonal antibodies

Darmon, A.J.; Nicholson, D.W.; Bleackley, C. Activation of the apoptotic protease CPP32 by cytotoxic T-cell-derived granzyme B (1995), Nature, 377, 446-448.
Organisms: Homo sapiens
Natural substrates and products: the enzyme cleaves and activates CPP32, the precursor of the protease responsible for cleavage of poly(ADPribose)polymerase
Substrates and products: Protease CPP32 + H2O -> ? (CPP32 is the precursor of the protease responsible for cleavage of poly(ADPribose)polymerase)

Smyth, M.J.; McGuire, M.J.; Thia, K.Y.T. Expression of recombinant human granzyme B. A processing and activation role for dipeptidyl peptidase I (1995), J. Immunol., 154, 6299-6305.
Organisms: Homo sapiens
Natural substrates and products: participates in target cell death inflicted by cytotoxic lymphocytes
Cloning: expression of recombinant human granzyme B in COS cells

Gu, Y.; Sarnecki, C.; Fleming, M.A.; Lippke, J.A.; Bleackley, R.C.; Su, M.S.S. Processing and activation of CMH-1 by granzyme B (1996), J. Biol. Chem., 271, 10816-10820.
Organisms: Homo sapiens
Natural substrates and products: plays an essential role in cytotoxic T-lymphocyte-mediated cell killing
Substrates and products: Protease CMH-1 + H2O -> ? (a close homologue of CPP32, granzyme B specifically cleaves at Asp198-Ser199 between the p20 and p12 and activates the cysteine protease)

Quan, L.T.; Tewari, M.; O'Rourke, K.; Dixit, V.; Snipas, S.J.; Poirier, G.G.; Ray, C.; Pickup, D.J.; Salvesen, G.S. Proteolytic activation of the cell death protease Yama/CPP32 by granzyme B (1996), Proc. Natl. Acad. Sci. USA, 93, 1972-1976.
Organisms: Homo sapiens
Substrates and products: Protease CPP32 + H2O -> ? (granzyme B activates CPP32, which is now able to bind inhibitors and cleave the substrate poly(ADPribose)polymerase whose proteolysis is a marker of apoptosis initiated by several other stimuli)

Caputo, A.; James, M.N.G.; Powers, J.C.; Hudig, D.; Bleackley, R.C. Conversion of the substrate specificity of mouse proteinase granzyme B (1994), Nat. Struct. Biol., 1, 364-367.
Organisms: Mus musculus
Substrates and products: the substrate preference of granzyme B is determined by a positive charge in the specificity pocket
Source tissue: cytotoxic T-cell

Xia, Z.; Kam, C.M.; Huang, C.; Powers, J.C.; Mandle, R.J.; Stevens, R.L.; Lieberman, J. Expression and purification of enzymatically active recombinant granzyme B in a baculovirus system (1998), Biochem. Biophys. Res. Commun., 243, 384-389.
Organisms: Homo sapiens, Mus musculus
Protein: human [Homo sapiens]; mouse [Mus musculus]
Substrates and products: Boc-Ala-Ala-Asp-SBzl + H2O -> ? [Mus musculus, Homo sapiens]; requirement for aspartic acid in the substrate P1 position [Homo sapiens]; requirement for aspartic acid in the substrate P1 position, induces DNA fragmentation in isolated nuclei in the presence of cytosolic factors [Mus musculus]; pro-CPP32 + H2O -> ? (processes the caspase into its enzymatically active form) [Mus musculus]
Inhibitors (-): Boc-Ile-Glu-Ala-Asp-CONH(CH2)2-Ph (granB specific inhibitor) [Homo sapiens, Mus musculus]
Ki: 0.0084 mM for Boc-Ile-Glu-Ala-Asp-CONH(CH2)2-Ph (pH 7.5, 23°C) [Homo sapiens]; 0.0123 mM for Boc-Ile-Glu-Ala-Asp-CONH(CH2)2-Ph (pH 7.5, 23°C) [Mus musculus]
KM: 0.355 mM for Boc-Ala-Ala-Asp-SBzl (pH 7.5, 23°C) [Mus musculus]; 0.683 mM for Boc-Ala-Ala-Asp-SBzl (pH 7.5, 23°C>) [Homo sapiens]
kcat: 16 s-1 for Boc-Ala-Ala-Asp-SBzl (pH 7.5, 23°C) [Mus musculus]; 18 s-1 for Boc-Ala-Ala-Asp-SBzl (pH 7.5, 23°C) [Homo sapiens]
Localisation: cytoplasm (cytoplasmic granules of cytotoxic T lymphocytes and natural killer cells) [Mus musculus, Homo sapiens]
Molecular weight: 27000 Da (predicted from cDNA) [Mus musculus]; 28000-33000 Da (immunoblotting) [Mus musculus]
Cloning: recombinant granzyme B expressed from baculovirus in Sf9 cells [Mus musculus]
Purification: recombinant enzyme [Mus musculus]

Sun, J.; Bird, C.H.; Buzza, M.S.; McKee, K.E.; Whisstock, J.C.; Bird, P.I. Expression and purification of recombinant human granzyme B from Pichia pastoris (1999), Biochem. Biophys. Res. Commun., 261, 251-255.
Organisms: Homo sapiens
Protein: human
Substrates and products: Boc-Ala-Ala-Asp-SBzl + H2O -> ?; induces DNA degradation and apoptosis of cells
Inhibitors (-): serpin proteinase inhibitor 9
KM: 0.082 mM for Boc-Ala-Ala-Asp-SBzl (pH 7.5, 25°C, recombinant enzyme); 0.15 mM for Boc-Ala-Ala-Asp-SBzl (pH 7.5, 25°C, native enzyme)
kcat: 11 s-1 for Boc-Ala-Ala-Asp-SBzl (pH 7.5, 25°C, native enzyme); 12 s-1 for Boc-Ala-Ala-Asp-SBzl (pH 7.5, 25°C, recombinant enzyme)
Cloning: recombinant granzyme B expressed in Pichia pastoris as a chimeric zymogen comprising the alpha-factor signal sequence, a prodomain including an enterokinase cleavage site, and the mature granzyme B sequence followed by a hexahistidine tag, cloned and expressed in Escherichia coli, resulting fusion protein is insoluble and folded incorrectly
Purification: recombinant enzyme

Estebanez-Perpina, E.; Fuentes-Prior, P.; Belorgey, D.; Braun, M.; Kiefersauer, R.; Maskos, K.; Huber, R.; Rubin, H.; Bode, W. Crystal structure of the caspase activator human granzyme B, a proteinase highly specific for an Asp-P1 residue (2000), Biol. Chem., 381, 1203-1214.
Organisms: Homo sapiens
Protein: human
Natural substrates and products: triggers apoptosis in target cells by activating the caspase pathway, implicated in the etiology of rheumatoid arthritis
Localisation: cytosol
Subunits: dimer
Cloning: leukocyte cDNA amplified by PCR, expressed in a baculovirus system in Sf9 cells
Purification: recombinant enzyme

Rotonda, J.; Garcia-Calvo, M.; Bull, H.G.; Geissler, W.M.; McKeever, B.M.; Willoughby, C.A.; Thornberry, N.A.; Becker, J.W. The three-dimensional structure of human granzyme B compared to caspase-3, key mediators of cell death with cleavage specificity for aspartic acid in P1 (2001), Chem. Biol., 8, 357-368.
Organisms: Homo sapiens
Protein: human
Crystal structure: space group P2(1)2(1)2(1), cell constants a = 41.74 A, b = 114.31 A, c = 135.52, in complex with a tetrapeptide aldehyde inhibitor

Van de Craen, M.; Van den Brande, I.; Declercq, W.; Irmler, M.; Beyaert, R.; Tschopp, J.; Fiers, W.; Vandenabeele, P. Cleavage of caspase family members by granzyme B. A comparative study in vitro (1997), Eur. J. Immunol., 27, 1296-1299.
Organisms: Mus musculus
Protein: mouse
Natural substrates and products: involved in cell killing by cytotoxic T lymphocytes, activates the apoptotic death pathway in the target cell; pro-mCASP-3 + H2O -> caspase-3 + ? (activational cleavage of the caspase proform); pro-mCASP-7 + H2O -> caspase-7 + ? (activational cleavage of the caspase proform)
Substrates and products: proforms of mCASP-2 and mCASP-1 are not substrates, pro-mCASP-6 is not proteolytically cleaved by granzyme B, mCASP-11 and mCASP-12 are not processed

Andrade, F.; Roy, S.; Nicholson, D.; Thornberry, N.; Rosen, A.; Casciola-Rosen, L. Granzyme B directly and efficiently cleaves several downstream caspase substrates: implications for CTL-induced apoptosis (1998), Immunity, 8, 451-460.
Organisms: Homo sapiens
Protein: human
Natural substrates and products: DNA-PKcs + H2O -> ? (directly and efficiently cleaved in vitro and in vivo, abolishes kinase activity); pro-caspase-10 + H2O -> ?; pro-mCASP-3 + H2O -> caspase-3 + ?; pro-mCASP-7 + H2O -> caspase-7 + ?
Substrates and products: requirement for aspartic acid in the substrate P1 position; NuMA + H2O -> ? (directly and efficiently cleaved in vitro and in vivo); PARP-PKcs + H2O -> ?
Localisation: cytoplasm (cytoplasmic granules of cytotoxic T lymphocytes anf natural killer cells)

Kanamori, H.; Krieg, S.; Mao, C.; Di Pippo, V.A.; Wang, S.; Zajchowski, D.A.; Shapiro, D.J. Proteinase inhibitor 9, an inhibitor of granzyme B-mediated apoptosis, is a primary estrogen-inducible gene in human liver cells (2000), J. Biol. Chem., 275, 5867-5873.
Organisms: Homo sapiens
Protein: human
Natural substrates and products: triggers apoptosis in target cells by activating the caspase pathway, implicated in the etiology of rheumatoid arthritis <6>
Inhibitors (-): serpin proteinase inhibitor 9

Sun, J.; Whisstock, J.C.; Harriott, P.; Walker, B.; Novak, A.; Thompson, P.E.; Smith, A.I.; Bird, P.I. Importance of the P4' residue in human granzyme B inhibitors and substrates revealed by scanning mutagenesis of the proteinase inhibitor 9 reactive center loop (2001), J. Biol. Chem., 276, 15177-15184.
Organisms: Homo sapiens
Protein: human
Natural substrates and products: DNA-PKcs + H2O -> ?; fibrillarin + H2O -> ?; La/SS-B + H2O -> ?; Mi-2 + H2O -> ?; induces apoptosis of abnormal cells by cleaving intracellular proteins; NuMA + H2O -> ?; PARP + H2O -> ?; PMS-1 + H2O -> ?; PMS-2 + H2O -> ?; pro-caspase-10 + H2O -> ?; pro-mCASP-3 + H2O -> caspase-3 + ?; pro-mCASP-7 + H2O -> caspase-7 + ?; topoisomerase-1 + H2O -> ?; U1-70kD + H2O -> ?
Substrates and products: 2-aminobenzoyl-IEPDSSMEK-dnp + H2O -> ?; 2-aminobenzoyl-IEPDSSMESK-dnp + H2O -> ?; 2-aminobenzoyl-Val-Val-Ala-Asp-Ser-Ser-Met-Glu-Lys-dnp + H2O -> ?; 2-aminobenzoyl-Val-Val-Ala-Glu-Ser-Ser-Met-Glu-Lys-dnp + H2O -> ?; 2-aminobenzoyl-VVADSSMASK-dnp + H2O -> ?; 2-aminobenzoyl-VVADSSMESK-dnp + H2O -> ?; 2-aminobenzoyl-VVAESSMESK-dnp + H2O -> ?; DNA-PKcs + H2O -> ? (directly and efficiently cleaved in vitro and in vivo, abolishes kinase activity)
Inhibitors (-): serpin proteinase inhibitor 9
KM: 0.0058 mM for 2-aminobenzoyl-IEPDSSMESK-dnp (pH 7.4, 37°C); 0.0058 mM for 2-aminobenzoyl-IEPDSSMEK-dnp (pH 7.4, 37°C, wild-type); 0.0068 mM for 2-aminobenzoyl-IEPDSSMEK-dnp (pH 7.4, 37°C, mutant K24A); 0.013 mM for 2-aminobenzoyl-VVADSSMESK-dnp (pH 7.4, 37°C); 0.0387 mM for 2-aminobenzoyl-IEPDSSMEK-dnp (pH 7.4, 37°C, mutant K27A); 0.0643 mM for 2-aminobenzoyl-VVAESSMESK-dnp (pH 7.4, 37°C); 0.0701 mM for 2-aminobenzoyl-VVADSSMASK-dnp (pH 7.4, 37°C)
kcat: 0.6 s-1 for 2-aminobenzoyl-VVAESSMESK-dnp (pH 7.4, 37°C); 0.7 s-1 for 2-aminobenzoyl-IEPDSSMEK-dnp (pH 7.4, 37°C, mutant K27A); 1.5 s-1 for 2-aminobenzoyl-VVADSSMESK-dnp (pH 7.4, 37°C); 3.7 s-1 for 2-aminobenzoyl-VVADSSMASK-dnp (pH 7.4, 37°C); 4.2 s-1 for 2-aminobenzoyl-IEPDSSMEK-dnp (pH 7.4, 37°C, mutant K24A); 4.4 s-1 for 2-aminobenzoyl-IEPDSSMESK-dnp (pH 7.4, 37°C); 4.4 s-1 for 2-aminobenzoyl-IEPDSSMEK-dnp (pH 7.4, 37°C, wild-type)
Variants: A339G (site-directed mutagenesis); C335A (site-directed mutagenesis); C341A (site-directed mutagenesis); C341S (site-directed mutagenesis); E340A (site-directed mutagenesis); E340D (site-directed mutagenesis); E344A (site-directed mutagenesis); E344D (site-directed mutagenesis); F336A (site-directed mutagenesis); M343A (site-directed mutagenesis); S334A (site-directed mutagenesis); S345A (site-directed mutagenesis); T327R (site-directed mutagenesis); V337A (site-directed mutagenesis); V338A (site-directed mutagenesis)

Shi, L.; Yang, X.; Froelich, C.J.; Greenberg, A.H. Purification and use of granzyme B (2000), Methods Enzymol., 322, 125-143.
Organisms: Homo sapiens, Mus musculus, Rattus norvegicus
Protein: human, YT cells, autonomously proliferating NK line, devoid of granzyme A and K [Homo sapiens]; mouse [Mus musculus]; rat, strain F344 [Rattus norvegicus]
Natural substrates and products: involved in cell killing by cytotoxic T lymphocytes, activates the apoptotic death pathway in the target cell [Rattus norvegicus]
Substrates and products: Boc-Ala-Ala-Asp-SBzl + H2O -> ? [Mus musculus, Homo sapiens, Rattus norvegicus]; involved in cell killing by cytotoxic T lymphocytes, activates the apoptotic death pathway in the target cell [Mus musculus]; not able to induce apoptosis on its own [Rattus norvegicus]
Inhibitors (-): Ac-Ile-Glu-Thr-Asp-CHO (specific granzyme B oligopeptide inhibitor) [Homo sapiens, Mus musculus, Rattus norvegicus]
Localisation: cytoplasm (cytoplasmic granules of cytotoxic T lymphocytes anf natural killer cells) [Mus musculus, Homo sapiens, Rattus norvegicus]
Molecular weight: 27000-29000 Da [Mus musculus]; 27000-32000 Da [Homo sapiens]; 32000-34000 Da [Homo sapiens]
Cloning: expression of active GrB in yeast and by baculovirus expression [Homo sapiens]
Purification: recombinant enzyme [Homo sapiens]
Names used: GrB [Homo sapiens, Rattus norvegicus]

Andrade, F.; Casciola-Rosen, L.A.; Rosen, A. A novel domain in adenovirus L4-100K is required for stable binding and efficient inhibition of human granzyme B: possible interaction with a species-specific exosite (2003), Mol. Cell. Biol., 23, 6315-6326.
Organisms: Homo sapiens, Mus musculus, Rattus norvegicus
Protein: human [Homo sapiens]; mouse [Mus musculus]; rat [Rattus norvegicus]
Natural substrates and products: protects the organism against intracellular infections and cellular transformation, implicated in the generation of tissue damage in a variety of chronic conditions, including autoimmunity and transplant rejection [Homo sapiens]
Inhibitors (-): 100K assembly protein of human adenovirus type 5 (potent and specific inhibitor) [Homo sapiens]; no inhibition with 100K assembly protein of human adenovirus type 5 [Mus musculus, Rattus norvegicus]
Cloning: cloned and expressed in Pichia pastoris [Rattus norvegicus]
Names used: GrB [Homo sapiens, Rattus norvegicus]

Waugh, S.M.; Harris, J.L.; Fletterick, R.; Craik, C.S. The structure of the pro-apoptotic protease granzyme B reveals the molecular determinants of its specificity (2000), Nat. Struct. Biol., 7, 762-765.
Organisms: Rattus norvegicus
Protein: rat
Natural substrates and products: mediates cell death by cytotoxic lymphocytes
Substrates and products: processing enzyme, requires extended peptide substrates containing an Asp residue
Inhibitors (-): ecotin[81-84IEPD]
Crystal structure: crystals by hanging drop vapor diffusion, in complex with a macromolecular inhibitor ecotin, space group P2(1), a = 56.64 A, b = 154.6 A, c = 57.24 A
Names used: rat grB[N66Q]

Giesuebel, U.; Daelken, B.; Mahmud, H.; Wels, W.S. Cell binding, internalization and cytotoxic activity of human granzyme B expressed in the yeast Pichia pastoris (2006), Biochem. J., 394, 563-573.
Organisms: Homo sapiens
Protein: expression in Pichia pastoris
Natural substrates and products: after prolonged incubation, enzyme causes pronounced morphological changes in human tumor cells, leading to partial loss of contact to the culture support
Substrates and products: acetyl-IETD-p-nitroanilide + H2O -> ?
KM: 6.16 mM for acetyl-IETD-p-nitroanilide (recombinant enzyme, pH 7.4, 37°C); 7.38 mM for acetyl-IETD-p-nitroanilide (native enzyme, pH 7.4, 37°C)
kcat: 4.34 s-1 for acetyl-IETD-p-nitroanilide (native enzyme, pH 7.4, 37°C); 5.23 s-1 for acetyl-IETD-p-nitroanilide (recombinant enzyme, pH 7.4, 37°C)
Localisation: cytoplasm (rapid uptake of external enzyme by HeLa cells and accumulation in cytoplasm in inactive form, uptake does not depend on enzyme activity or on mannose 6-phosphate receptor)
Variants: S183A (no catalytic activity)

Grossman, W.J.; Verbsky, J.W.; Tollefsen, B.L.; Kemper, C.; Atkinson, J.P.; Ley, T.J. Differential expression of granzymes A and B in human cytotoxic lymphocyte subsets and T regulatory cells (2004), Blood, 104, 2840-2848.
Organisms: Homo sapiens
Source tissue: lymphocyte (cytotoxic lymphocyte subsets and T regulatory cells, most circulating CD56+8- NK cells and half of circulating CD8+ T lymphocytes coexpress both granzymes A and B. Activation of CD8+ T-lymphocytes with concanavalin A and of CD4+ T-lymphocytes with antibodies to CD3/CD28 or CD3/CD46 induces substantial expression of granzyme B, but not of granzyme A. Granzyme B-expressing CD4+ Tr1 cells are capable of killing target cells in a perforin-dependent manner)

Mahrus, S.; Craik, C.S. Selective chemical functional probes of granzymes A and B reveal granzyme B Is a major effector of natural killer cell-mediated lysis of target cells (2005), Chem. Biol., 12, 567-577.
Organisms: Homo sapiens
Natural substrates and products: compared with granzyme B, granzyme A is minor effector of target cell lysis by natural killer cells
Substrates and products: Ac-IEPD-p-nitroanilide + H2O -> Ac-IEPD + p-nitroaniline
Inhibitors (-): Bio-x-IEPDp-(Oph)2 (specific and irreversible inhibition both in vitro and in cells)

Sun, J.; Bird, C.H.; Thia, K.Y.; Matthews, A.Y.; Trapani, J.A.; Bird, P.I. Granzyme B encoded by the commonly occurring human RAH allele retains pro-apoptotic activity (2004), J. Biol. Chem., 279, 16907-16911.
Organisms: Homo sapiens
Protein: encoded by RAH allele
Substrates and products: Abz-IEPDSSMESK-2,4-dinitrophenyl + H2O -> ?; Abz-IEPDSSMESK-DNP + H2O -> ?
KM: 0.0057 mM for Abz-IEPDSSMESK-DNP (mutant Q48R/P88A/Y245H, 37°C); 0.0058 mM for Abz-IEPDSSMESK-DNP (wild-type, 37°C)
kcat: 4.4 s-1 for Abz-IEPDSSMESK-2,4-dinitrophenyl (wild-type, 37°C); 4.6 s-1 for Abz-IEPDSSMESK-2,4-dinitrophenyl (mutant Q48R/P88A/Y245H, 37°C)
Specific activity: 29 µmol/min/mg (native wild-type, 37°C); 82 µmol/min/mg (recombinant wild-type, 37°C); 131 µmol/min/mg (mutant Q48R/P88A/Y245H, 37°C)
Variants: Q48R/P88A/Y245H (common allele termed RAH, mutant enzmye has essentially identical proteolytic and cytotoxic properties to wild-type)

BRENDA reference 665538
Organisms: Rattus norvegicus
Protein: Gzmb (P18291)
Substrates and products: acetyl-IAPD-7-amido-4-methylcoumarin + H2O -> acetyl-IAPD + 7-amino-4-methylcoumarin; acetyl-IEFD-7-amido-4-methylcoumarin + H2O -> acetyl-IEFD + 7-amino-4-methylcoumarin; acetyl-IEPD-7-amido-4-methylcoumarin + H2O -> acetyl-IEPD + 7-amino-4-methylcoumarin; acetyl-IETD-7-amido-4-methylcoumarin + H2O -> acetyl-IETD + 7-amino-4-methylcoumarin; acetyl-IKPD-7-amido-4-methylcoumarin + H2O -> acetyl-IKPD + 7-amino-4-methylcoumarin; acetyl-LEFD-7-amido-4-methylcoumarin + H2O -> acetyl-LEFD + 7-amino-4-methylcoumarin; acetyl-LEPD-7-amido-4-methylcoumarin + H2O -> acetyl-LEPD + 7-amino-4-methylcoumarin
KM: 0.15 mM for acetyl-IEFD-7-amido-4-methylcoumarin (wild-type); 0.25 mM for acetyl-IETD-4-methylcoumarin-7-amide (wild-type); 0.37 mM for acetyl-IEPD-7-amido-4-methylcoumarin (wild-type); 0.6 mM for acetyl-LEFD-7-amido-4-methylcoumarin (wild-type); 0.88 mM for acetyl-IEFD-7-amido-4-methylcoumarin (mutant I99A); 0.89 mM for acetyl-IEFD-7-amido-4-methylcoumarin (mutant I99A/N218A); 0.93 mM for acetyl-IEFD-7-amido-4-methylcoumarin (mutant I99R); 1.1 mM for acetyl-LEPD-7-amido-4-methylcoumarin (wild-type); 1.18 mM for acetyl-IKPD-7-amido-4-methylcoumarin (mutant N218T); 1.3 mM for acetyl-IEFD-7-amido-4-methylcoumarin (mutant I99A/N218A); 1.6 mM for acetyl-IKPD-7-amido-4-methylcoumarin (wild-type); 1.8 mM for acetyl-IKPD-7-amido-4-methylcoumarin (mutant N218A); 2.7 mM for acetyl-IEPD-7-amido-4-methylcoumarin (mutant I99A/N218A)
Variants: I99A (substrate acetyl-IEPD-7-amino-4-methylcoumarin, drastic reduction in ratio kcat/Km); I99A/N218A (6fold increase in Km-value, substrate acetyl-IEFD-7-amino-4-methylcoumarin); I99F (substrate acetyl-IEPD-7-amino-4-methylcoumarin, 6fold reduction in ratio kcat/Km); I99R (substrate acetyl-IEPD-7-amino-4-methylcoumarin, 10fold reduction in ratio kcat/Km); N218A (substrate acetyl-IEPD-7-amino-4-methylcoumarin, 30% reduction in ratio kcat/Km); N218A/R192A (substrate acetyl-IEPD-7-amino-4-methylcoumarin, drastic reduction in ratio kcat/Km); N218A/R192E (substrate acetyl-IEPD-7-amino-4-methylcoumarin, drastic reduction in ratio kcat/Km); N218T (substrate acetyl-IEPD-7-amino-4-methylcoumarin, almost 2fold increase in ratio kcat/Km); Y174A (substrate acetyl-IEPD-7-amino-4-methylcoumarin, 6fold reduction in ratio kcat/Km)
Names used: natural killer cell protease 1

Loeb, C.R.; Harris, J.L.; Craik, C.S. Granzyme B proteolyzes receptors important to proliferation and survival, tipping the balance towards apoptosis (2006), J. Biol. Chem., 281, 28326-28335.
Organisms: Homo sapiens
Substrates and products: BID + H2O -> ?; Br140 + H2O -> ?; cAbl + H2O -> ?; fibroblast growth factor receptor-1 + H2O -> ?; heterogeneous nuclear ribonucleoprotein H' + H2O -> ?; Hsp70 + H2O -> ?; intersectin-1 + H2O -> ?; lamin B + H2O -> ?; Notch1 + H2O -> ?; poly(ADP-ribose)polymerase + H2O -> ?; poly-a binding protein + H2O -> ?; pro-caspase 3 + H2O -> ?

Pardo, J.; Bosque, A.; Brehm, R.; Wallich, R.; Naval, J.; Mullbacher, A.; Anel, A.; Simon, M.M. Apoptotic pathways are selectively activated by granzyme A and/or granzyme B in CTL-mediated target cell lysis (2004), J. Cell Biol., 167, 457-468.
Organisms: Mus musculus
Protein: homozygous deficiency in enzyme
Source tissue: T-lymphocyte
Application: medicine (cytolytic T-lymphocytes from enzyme or granzyme A deficient mice similarly induce early proapoptotic features such as phosphatidyl serine exposure on plasma membrane, or reactive oxygen radical generation, though with distinct kinetics. Cytolytic T-lymphocytes from granzyme A, but not granzyme B deficient animals activate caspase 3 and 9. All granzyme-induced apoptotic features depend critically on perforin)

Blink, E.J.; Jiansheng, Z.; Hu, W.; Calanni, S.T.; Trapani, J.A.; Bird, P.I.; Jans, D.A. Interaction of the nuclear localizing cytolytic granule serine protease granzyme B with importin alpha or beta: modulation by the serpin inhibitor PI-9 (2005), J. Cell. Biochem., 95, 598-610.
Organisms: Homo sapiens
Inhibitors (-): serpin inhibitor PI-9 (granzyme B specific serpin inhibitor, complexation of enzyme with inhibitor prevents recognition by receptor importin beta and eliminates requirement of importin alpha for nuclear import)
Localisation: nucleus (for nuclear import, receptor importin alpha is required, while receptor importin beta inhibits import)
Subunits: enzyme interacts with either of the nuclear import receptor family members importin alpha and beta, but in addition exogenous cytosol is required for nuclear import of enzyme

Lorentsen, R.H.; Fynbo, C.H.; Thogersen, H.C.; Etzerodt, M.; Holtet, T.L. Expression, refolding, and purification of recombinant human granzyme B (2005), Protein Expr. Purif., 39, 18-26.
Organisms: Homo sapiens
Protein: recombinant expression
Substrates and products: IEPD-p-nitroanilide + H2O -> ?; LEED-p-nitroanilide + H2O -> ?; VEID-p-nitroanilide + H2O -> ?
KM: 0.027 mM for IEPD-p-nitroanilide (pH 7.75); 0.067 mM for IEPD-p-nitroanilide (pH 7.75); 0.082 mM for LEED-p-nitroanilide (pH 7.75); 0.088 mM for VEID-p-nitroanilide (pH 7.75); 0.117 mM for LEED-p-nitroanilide (pH 7.75); 0.17 mM for VEID-p-nitroanilide (pH 7.75)
kcat: 0.15 s-1 for LEED-p-nitroanilide (pH 7.75); 0.22 s-1 for LEED-p-nitroanilide (pH 7.75); 0.3 s-1 for VEID-p-nitroanilide (pH 7.75); 0.72 s-1 for VEID-p-nitroanilide (pH 7.75); 4.9 s-1 for IEPD-p-nitroanilide (pH 7.75); 5 s-1 for IEPD-p-nitroanilide (pH 7.75)
Variants: C228F (fusion protein pro-rGrB-H6, activity with Ac-IEPD-p-nitroanilide substrate as wild-type); C228T (fusion protein pro-rGrB-H6, activity with Ac-IEPD-p-nitroanilide substrate slightly lower than wild-type); C228V (fusion protein pro-rGrB-H6, activity with Ac-IEPD-p-nitroanilide substrate slightly lower than wild-type); expression of His-tagged enzyme, pro-rGrB-H6, dependent on activation by blood coagulation factor Xa, and of pro(IEPD)-rGrB-H6, engineered for self-activation, and of their C228 mutants
Subunits: x * 27400, calculated for non-activated recombinant fusion protein pro-rGBr-H6
Molecular weight: 27400 Da (x * 27400, calculated for non-activated recombinant fusion protein pro-rGBr-H6)
Application: biotechnology (engineering of mutant enzyme suitable for cleavage of fusion proteins)

Kuerten, S.; Nowacki, T.M.; Kleen, T.O.; Asaad, R.J.; Lehmann, P.V.; Tary-Lehmann, M. Dissociated production of perforin, granzyme B, and IFN-gamma by HIV-specific CD8(+) cells in HIV infection (2008), AIDS Res. Hum. Retroviruses, 24, 62-71.
Organisms: Homo sapiens
Protein: HIV-positive patients and healthy controls
Activators (+): CMV/EBV/influenza peptide pool peptides do not induce GzB release in CD8+ cells from healthy donors within 24 h. Purified CD8+ cells after CMV/EBV/influenza peptide pool peptide stimulation show induction of GzB after 72 h in vitro. HIV peptides induce GzB secretion in HIV-infected individuals directly ex vivo
Source tissue: blood; CD8+ T cell
Application: medicine (extension of the present standard of IFN-gamma measurements to the analysis of GzB and perforin release in functional T cell assays will provide new insights into CD8+ effector T cell function in HIV infection)
Names used: GzB

Duggan, B.L.; Cabilio, N.R.; Dickie, P.; Witmer, J.; Goping, I.S.; Underhill, D.A.; Bleackley, R.C. A novel lineage-specific hypersensitive site is essential for position independent granzyme B expression in transgenic mice (2008), Biochem. Biophys. Res. Commun., 368, 357-363.
Organisms: Mus musculus
Protein: C57 and Balb/C mice
Activators (+): induction of granzyme B by a DNase1 hypersensitive site 3.9 kb upstream of the transcription start site of granzyme B
Source tissue: in activated but not resting primary CD8+ T cells, a DNase1 hypersensitive site pesent upstream of the granzyme B gene. Thymocytes do not express granzyme B. MTL 2.8.2 cell line constitutively expresses granzyme B at a high level. CTLL R8 cell line constitutively expresses endogenous granzyme B gene; splenocyte
Variants: deletion of the DNase1 hypersensitive site upstream of the granzyme B gene results in a 10fold reduction in expression
Cloning: CTLL R8 cell line stably transfected with GFP reporter constructs